MNXR154343: Acyl-CoA dehydrogenase (16:3(4Z,7Z,10Z))

Reaction: (2E,4Z,7Z,10Z)-hexadecatetraenoyl-CoA (MNXM1093103) + FADH2 (MNXM1105762) = (4Z,7Z,10Z)-hexadecatrienoyl-CoA (MNXM1093116) + FAD (MNXM1364149)
Not balanced or not checked.
Compounds:
- (2E,4Z,7Z,10Z)-hexadecatetraenoyl-CoA (MNXM1093103; biggM:hd24710coa)
- FADH2 (MNXM1105762; chebi:58307), C27H33N9O15P2, charge -2, SMILES CC1=CC2=C(C=C1C)N(C[C@H](O)[C@H](O)[C@H](O)COP(=O)([O-])OP(=O)([O-])OC[C@H]1O[C@@H](N3C=NC4=C3N=CN=C4N)[C@H](O)[C@@H]1O)C1=C(N2)C(=O)NC(=O)N1
- (4Z,7Z,10Z)-hexadecatrienoyl-CoA (MNXM1093116; biggM:hd4710coa)
- FAD (MNXM1364149; chebi:57692), C27H33N9O15P2, charge 0, SMILES CC1=CC2=C(C=C1C)N(C[C@H](O)[C@H](O)[C@H](O)COP(=O)(O)OP(=O)(O)OC[C@H]1O[C@@H](N3C=NC4=C3N=CN=C4N)[C@H](O)[C@@H]1O)C1=NC(=O)NC(=O)C1=N2

The same reaction in each source database:
- BiGG ACOADH163_4Z7Z10Z_m (Acyl-CoA dehydrogenase (16:3(4Z,7Z,10Z))): Flavin adenine dinucleotide reduced + (2E,4Z,7Z,10Z)-hexadecatetraenoyl-CoA = Flavin adenine dinucleotide oxidized + (4Z,7Z,10Z)-hexadecatrienoyl-CoA
- BiGG ACOAOX163_4Z7Z10Z_x (Acyl-CoA oxidase (16:3(4Z,7Z,10Z))): Flavin adenine dinucleotide reduced + (2E,4Z,7Z,10Z)-hexadecatetraenoyl-CoA = Flavin adenine dinucleotide oxidized + (4Z,7Z,10Z)-hexadecatrienoyl-CoA
